Organism: Caldivirga maquilingensis (strain ATCC 700844 / DSM 13496 / JCM 10307 / IC-167)

Sub-pathway: FMN from riboflavin (CTP route)
Step 1 of 1: Riboflavin kinase, gene ribK (Cmaq_1224), UniProt A8ME45, EC 2.7.1.161
  riboflavin + CTP = CDP + FMN + H(+) [RHEA:25021]
  Cofactors: Mg(2+)

Pathway: FMN biosynthesis (cofactor biosynthesis) in Caldivirga maquilingensis (strain ATCC 700844 / DSM 13496 / JCM 10307 / IC-167).
